New Insights Into the Biosynthesis of Typical Bioactive Components in the Traditional Chinese Medicinal Fungus Cordyceps militaris
New Insights Into the Biosynthesis of Typical Bioactive Components in the Traditional Chinese Medicinal Fungus Cordyceps militaris . Xiuyun Wu, et al. Front Bioeng Biotechnol. 2021;9:801721. PMC8719641, F3

D-mannitol biosynthetic pathway in lactic-acid bacteria, H. sinensis and E. coli. (A) a. Proposed mannitol metabolism in non-lactic-acid bacteria and homofermentative lactic-acid bacteria and b. heterofermentative lactic-acid bacteria PTS: phosphoenolpyruvate-dependent mannitol phosphotransferase system. The size of the arrow indicates the trend of reaction. (B) A recombinant oxidation/reduction cycle in Escherichia coli for D-mannitol formation. (C) The predicted biosynthetic pathway of D-mannitol in H. sinensis. AGP: glucose pyrophosphorylase; GALM: galactose mutarotase; HK: hexokinase; PGM: phosphoglucomutase; GPI: glucose phosphate isomerase; MTLD:mannitol-1-phosphate dehydrogenas; manA: hexokinase-like mRNA coding protein (manA1-manA5). (D) Synthetic pathway constructed in Escherichia coli leading to mannitol production from glucose. Bold arrows indicate overexpression.

Text mining of the figure suggests these Homo sapiens genes: PTS, GALM, GPI
